Pathway: molybdopterin biosynthesis
Organism: Aspergillus terreus (strain NIH 2624 / FGSC A1156)

Class: Cofactor biosynthesis

Member: Adenylyltransferase and sulfurtransferase uba4, gene uba4, UniProt Q0CFD4, EC 2.7.7.80, 2.8.1.11
  [molybdopterin-synthase sulfur-carrier protein]-C-terminal Gly-Gly + ATP + H(+) = [molybdopterin-synthase sulfur-carrier protein]-C-terminal Gly-Gly-AMP + diphosphate [RHEA:43616]
  [molybdopterin-synthase sulfur-carrier protein]-C-terminal Gly-Gly-AMP + S-sulfanyl-L-cysteinyl-[cysteine desulfurase] + AH2 = [molybdopterin-synthase sulfur-carrier protein]-C-terminal-Gly-aminoethanethioate + L-cysteinyl-[cysteine desulfurase] + A + AMP + 2 H(+) [RHEA:48612]
  Cofactors: Zn(2+)
  Location: Cytoplasm, cytosol
  Evidence for the pathway: by sequence model
